Diagrammatic representation of the EPHB4/EFNB2-caspase 8 pathway
Expression levels of EPHB4, EFNB2 and caspase-8 are associated with clinicopathological features and progression of esophageal squamous cell cancer. Qianzhi Ni, et al. Oncol Lett. 2020 Jan;19(1):917-929. PMC6924202, Figure 4

Diagrammatic representation of the EPHB4/EFNB2-caspase 8 pathway. EPHB4, EPH receptor B4; EFNB2, ephrin B2.
